Curated chemical-gene interactions, Comparative Toxicogenomics Database
Organism: Ovis aries

The compound affects the expression of protein:
- ENO1, HSP90AB1, HSP90B1, PDIA3, RPL23A, RPLP0, RPS19, TPI1 (PMID 22960358)

Compound: Ethanol (MeSH D000431)
